MNXR176382: tRNA (N2-methylguanine10-N2)-methyltransferase

Reaction: S-adenosyl-L-homocysteine + H(+) + tRNA-Containing-N2-dimethylguanine-10 = S-adenosyl-L-methionine + an N2-methylguanine10 in tRNA
Mass and charge balanced.

The same reaction in each source database:
- ModelSEED rxn22831 (tRNA (N2-methylguanine10-N2)-methyltransferase; RXN-12372.c; S-adenosyl-L-methionine:tRNA (guanine10-N2)-dimethyltransferase): S-Adenosyl-L-methionine + tRNA-Containing-N2-Methylguanine-10 = S-Adenosyl-homocysteine + H+ + tRNA-Containing-N2-dimethylguanine-10
